Category: IG_AdhesionProteins;StructuralAndAdhesion
Organism: Homo sapiens
Source: Almen2009, classes

Members (34):
- BCAM, CADM1, CADM2, CADM3, CD22, CD33, CEACAM18, CEACAM19, CEACAM21, CEACAM3, CEACAM4, CEACAM5, CEACAM6, CEACAM7, CHL1, CLMP, DSCAM, IGSF9, IGSF9B, JAML, L1CAM, MAG, NCAM1, NCAM2, NFASC, NRCAM, SIGLEC10, SIGLEC12, SIGLEC14, SIGLEC15, SIGLEC5, SIGLEC7, SIGLEC8, SIGLEC9